RHEA:88263: Ligases; Forming carbon-oxygen bonds; Cyclo-ligases

Enzyme classification: EC 6.1.3.2, Ligases; Forming carbon-oxygen bonds; Cyclo-ligases
Equation: a (2E)-N-acyl-2-dehydrotyrosine + ATP = an (E)-alkyltyrazolone + AMP + diphosphate
Left side:
- a (2E)-N-acyl-2-dehydrotyrosine [a (2E)-N-acyl-2-dehydrotyrosine(1-)]: CHEBI:747697; formula C10H7NO4R, charge -1
- ATP [ATP(4−)]: CHEBI:30616; formula C10H12N5O13P3, charge -4; SMILES Nc1ncnc2c1ncn2[C@@H]1O[C@H](COP(=O)([O-])OP(=O)([O-])OP(=O)([O-])[O-])[C@@H](O)[C@H]1O
Right side:
- an (E)-alkyltyrazolone: CHEBI:747654; formula C10H6NO3R, charge 0
- AMP [adenosine 5'-monophosphate(2−)]: CHEBI:456215; formula C10H12N5O7P, charge -2; SMILES Nc1ncnc2c1ncn2[C@@H]1O[C@H](COP(=O)([O-])[O-])[C@@H](O)[C@H]1O
- diphosphate [diphosphate(3−)]: CHEBI:33019; formula HO7P2, charge -3; SMILES O=P([O-])([O-])OP(=O)([O-])O
Status: approved, chemically balanced.
Cross-references: MetaCyc RXN-25834
General form of 7 reaction(s):
- (2E)-N-(heptanoyl)-2-dehydrotyrosine + ATP = (E)-hexyltyrazolone + AMP + diphosphate (RHEA:88539)
- (2E)-N-(octanoyl)-2-dehydrotyrosine + ATP = (E)-heptyltyrazolone + AMP + diphosphate (RHEA:88543)
- (2E)-N-(nonanoyl)-2-dehydrotyrosine + ATP = (E)-octyltyrazolone + AMP + diphosphate (RHEA:88547)
- (2E)-N-(decanoyl)-2-dehydrotyrosine + ATP = (E)-nonyltyrazolone + AMP + diphosphate (RHEA:88551)
- (2E)-N-(undecanoyl)-2-dehydrotyrosine + ATP = (E)-decyltyrazolone + AMP + diphosphate (RHEA:88859)
- (2E)-N-(dodecanoyl)-2-dehydrotyrosine + ATP = (E)-undecyltyrazolone + AMP + diphosphate (RHEA:88919)
- (2E)-N-[(5Z)-dodecenoyl]-2-dehydrotyrosine + ATP = (E)-[(4Z)-undecenyl]tyrazolone + AMP + diphosphate (RHEA:88943)

Literature: PMID:37328106, PMID:34099916
